a holo acp domain within [CurK pks] (cpd48693) in ModelSEED biochemistry

formula C14H26N3O8PR2S, charge 0; SMILES *[NH2+][C@@H](COP(=O)([O-])OCC(C)(C)[C@@H](O)C(=O)NCCC(=O)NCCS)C(*)=O

MetaCyc CurK-ACP-Domain

Formed in:
- NADPH + S-Adenosyl-L-methionine + H+ + Malonyl-CoA + curacin intermediate-[CurK pks] + a holo acp domain within [CurL pks] <=> NADP + CoA + CO2 + S-Adenosyl-homocysteine + curacin intermediate-[CurL pks] + a holo acp domain within [CurK pks] (rxn57808)
Consumed in:
- 2 NADPH + 3 H+ + Malonyl-CoA + curacin intermediate-[CurJ pks] + a holo acp domain within [CurK pks] <=> H2O + 2 NADP + CoA + CO2 + curacin intermediate-[CurK pks] + a holo acp domain within [CurJ pks] (rxn57528)